Doxorubicin
Bos taurus, Comparative Toxicogenomics Database, MeSH D004317

Interactions in context:
- [valspodar results in decreased activity of ABCB1 protein] promotes the reaction [Doxorubicin results in decreased secretion of Hydrocortisone] (PMID 10898547)
